rugosity and biofilm structure modulator C
KEGG ortholog K20952
Symbol: rbmC

Pathways:
* Biofilm formation - Vibrio cholerae (map05111)

References:
* Fong JC and Yildiz FH. The rbmBCDEF gene cluster modulates development of rugose colony morphology and biofilm formation in Vibrio cholerae. J Bacteriol 189:2319-30 (2007) doi:10.1128/JB.01569-06
